New Approach to the Management of COVID-19. Antagonists of IL-6: Siltuximab
A New Approach to the Management of COVID-19. Antagonists of IL-6: Siltuximab. Lucinda Villaescusa, et al. Adv Ther. 2022;39(3):1126-1148. PMC8784859, F1

IL-6R system. IL-6 acts through different signal transduction pathways. In the classical pathway, IL-6 binds to the transmembrane form of its receptor, IL-6R, which dimerizes. The complex formed binds to the membrane protein gp130 and downstream signaling and gene expression are activated. In the trans pathway, the complex formed by IL-6 and sIL-6R binds to the glycoprotein gp130 and intracellular signal transduction begins

Possible Homo sapiens genes, matched automatically to the figure's text: IL6, IL6R, IL6ST, LRPPRC
